MNXR157996: H4phosphoethanolaminyltransferase,endoplasmicreticulum

Reaction: Diacylglycerol(plasmodium,C16:0,C18:2) + Mannosyl,phosphoethanolaminyl,trimannosyl-glucosaminyl-acylphosphatidyl inositol(plasmodium,C18:0,C18:1,C16:0) = Tetramannosyl-glucosaminyl-acylphosphatidyl inositol(plasmodium,C18:0,C18:1,C16:0) + Phosphatidyl ethanolamine(plasmodium,C16:0,C18:2)
Not balanced or not checked.
Compounds:
- Diacylglycerol(plasmodium,C16:0,C18:2) (MNXM1092766; biggM:dag_pf_16_0_18_2)
- Mannosyl,phosphoethanolaminyl,trimannosyl-glucosaminyl-acylphosphatidyl inositol(plasmodium,C18:0,C18:1,C16:0) (MNXM1093354; biggM:mem3gacpail_pf_18_0_18_1_16_0)
- Tetramannosyl-glucosaminyl-acylphosphatidyl inositol(plasmodium,C18:0,C18:1,C16:0) (MNXM1093329; biggM:m4gacpail_pf_18_0_18_1_16_0)
- Phosphatidyl ethanolamine(plasmodium,C16:0,C18:2) (MNXM1093924; biggM:pe_pf_16_0_18_2)

The same reaction in each source database:
- BiGG H4ET4er_16_0_18_2 (H4phosphoethanolaminyltransferase,endoplasmicreticulum): Diacylglycerol(plasmodium,C16:0,C18:2) + Mannosyl,phosphoethanolaminyl,trimannosyl-glucosaminyl-acylphosphatidyl inositol(plasmodium,C18:0,C18:1,C16:0) = Phosphatidyl ethanolamine(plasmodium,C16:0,C18:2) + Tetramannosyl-glucosaminyl-acylphosphatidyl inositol(plasmodium,C18:0,C18:1,C16:0)
